Curated chemical-gene interactions, Comparative Toxicogenomics Database
Organism: Oryctolagus cuniculus

Interactions in context:
- CYP3A4 protein affects the chemical synthesis of the compound (PMID 16013069)
- naringin inhibits the reaction [CYP3A4 protein affects the chemical synthesis of the compound] (PMID 16013069)

Compound: norverapamil (MeSH C016904)
